Reaction: ditrans,octacis-undecaprenyldiphospho-N-acetyl-(N-acetylglucosaminyl)muramate + L-alanyl-gamma-D-glutamyl-meso-2,6-diaminopimeloyl-D-alanyl-D-lactate + H(+) = Und-PP-[beta-D-GlcNAc-(1->4)]-MurNAc-L-Ala-gamma-D-Glu-meso-DAP-D-Ala-D-Lac + H2O
Mass and charge balanced.
Compounds:
- ditrans,octacis-undecaprenyldiphospho-N-acetyl-(N-acetylglucosaminyl)muramate (MNXM149032; metacycM:CPD-15797), C74H119N2O19P2, charge -3, SMILES CC(=O)N[C@H]1[C@H](O[C@H]2[C@H](O[C@H](C)C(=O)[O-])[C@@H](NC(C)=O)[C@@H](OP(=O)([O-])OP(=O)([O-])OC/C=C(/C)CC/C=C(/C)CC/C=C(/C)CC/C=C(/C)CC/C=C(/C)CC/C=C(/C)CC/C=C(/C)CC/C=C(/C)CC/C=C(\C)CC/C=C(\C)CCC=C(C)C)O[C@@H]2CO)O[C@H](CO)[C@@H](O)[C@@H]1O
- L-alanyl-gamma-D-glutamyl-meso-2,6-diaminopimeloyl-D-alanyl-D-lactate (MNXM1559551; metacycM:CPD-24852), C21H33N5O11, charge -2, SMILES C[C@H](N)C(=O)N[C@H](CCC(=O)N[C@@H](CCC[C@@H]([NH3+])C(=O)[O-])C(=O)N[C@H](C)C(=O)O[C@H](C)C(=O)[O-])C(=O)[O-]
- H(+) (MNXM1; mnx:PROTON), H, charge 1, SMILES [H+]
- Und-PP-[beta-D-GlcNAc-(1->4)]-MurNAc-L-Ala-gamma-D-Glu-meso-DAP-D-Ala-D-Lac (MNXM1559550; metacycM:CPD-24848), C95H151N7O29P2, charge -4, SMILES CC(=O)N[C@H]1[C@H](O[C@H]2[C@H](O[C@H](C)C(=O)N[C@@H](C)C(=O)N[C@H](CCC(=O)N[C@@H](CCC[C@@H]([NH3+])C(=O)[O-])C(=O)N[C@H](C)C(=O)O[C@H](C)C(=O)[O-])C(=O)[O-])[C@@H](NC(C)=O)[C@@H](OP(=O)([O-])OP(=O)([O-])OC/C=C(/C)CC/C=C(/C)CC/C=C(/C)CC/C=C(/C)CC/C=C(/C)CC/C=C(/C)CC/C=C(/C)CC/C=C(/C)CC/C=C(\C)CC/C=C(\C)CCC=C(C)C)O[C@@H]2CO)O[C@H](CO)[C@@H](O)[C@@H]1O
- H2O (WATER; mnx:WATER), H2O, charge 0, SMILES [H]O[H]

The same reaction in each source database:
- MetaCyc: Und-PP-[beta-D-GlcNAc-(1->4)]-MurNAc-L-Ala-gamma-D-Glu-meso-DAP-D-Ala-D-Lac + H2O => ditrans,octacis-undecaprenyldiphospho-N-acetyl-(N-acetylglucosaminyl)muramate + L-alanyl-gamma-D-glutamyl-meso-2,6-diaminopimeloyl-D-alanyl-D-lactate + H+

Names: N-acetylmuramoyl-L-alanine amidase
EC numbers: 3.5.1.28 (N-acetylmuramoyl-L-alanine amidase)
Source identifiers: MetaCyc RXN-22613
MetaNetX MNXR199427
